A lipid-related gene of Macaca mulatta (LIPID MAPS Proteome Database).

The entry described above is PITPNM3, PITPNM family member 3 (Macaca mulatta).